EC 3.5.1.4: amidase (BRENDA) (part 3 of 8)
Reaction: a monocarboxylic acid amide + H2O = a monocarboxylate + NH3

Hollaway, M.R.; Clarke, P.H.; Ticho, T. Chloroacetone as an active-site-directed inhibitor of the aliphatic amidase from Pseudomonas aeruginosa (1980), Biochem. J., 191, 811-826.
Organisms: Pseudomonas aeruginosa, Pseudomonas aeruginosa PAC142
Protein: PAC142 [Pseudomonas aeruginosa, Pseudomonas aeruginosa PAC142]
Substrates and products: acetamide + H2O -> acetic acid + NH3 [Pseudomonas aeruginosa, Pseudomonas aeruginosa PAC142]; ethyl acetate + H2O -> acetic acid + ethanol [Pseudomonas aeruginosa, Pseudomonas aeruginosa PAC142]; N-methylacetamide + H2O -> acetic acid + methaneamine [Pseudomonas aeruginosa, Pseudomonas aeruginosa PAC142]
Inhibitors (-): Chloroacetone (pH 8.66, 25°C, irreversible strong inhibition at concentrations of 0.1 mM and above, acetamide protects enzyme from inhibition and slowly recovers activity of inactivated enzyme) [Pseudomonas aeruginosa]
Ki: 0.001 mM for Chloroacetone (pH 7.1, 25°C, irreversible) [Pseudomonas aeruginosa]
KM: 0.8 mM for acetamide (pH 8.66, 25°C) [Pseudomonas aeruginosa]
Purification: ammonium sulfate precipitation and dialysis and gel filtration on DEAE-Sephadex A-50 [Pseudomonas aeruginosa]

Domingos, A.; Karmali, A.; Brown, P.R. One-step affinity purification of amidase from mutant strains of Pseudomonas aeruginosa (1989), Biochimie, 71, 1179-1184.
Organisms: Pseudomonas aeruginosa
Protein: mutant strains B6, AI3, AIU1N, OUCH and L10
Substrates and products: acetamide + H2O -> acetic acid + NH3; urea + H2O -> carbamic acid + NH3
Specific activity: 0.89 µmol/min/mg (strain B6, substrate para-nitroacetanilide, pH 7.2, 25°C); 0.91 µmol/min/mg (strain L10, substrate para-nitroacetanilide, pH 7.2, 25°C); 2.35 µmol/min/mg (strain OUCH, substrate para-nitroacetanilide, pH 7.2, 25°C); 4.89 µmol/min/mg (strain AIU1N, substrate para-nitroacetanilide, pH 7.2, 25°C); 8.04 µmol/min/mg (strain AI3, substrate para-nitroacetanilide, pH 7.2, 25°C)
Molecular weight: 32000 Da (strain B6, SDS-PAGE); 36000 Da (strain AI3, SDS-PAGE); 36000 Da (strain AIU1N, native PAGE); 36000 Da (strain AIU1N, SDS-PAGE); 36000 Da (strain L10, native PAGE); 36000 Da (strain L10, SDS-PAGE); 36000 Da (strain OUCH, native PAGE); 36000 Da (strain OUCH, SDS-PAGE); 125000 Da (strain B6, native PAGE); 148000 Da (strain AI3, native PAGE)

Reisinger, C.; Osprian, I.; Glieder, A.; Schoemaker, H.E.; Griengl, H.; Schwab, H. Enzymatic hydrolysis of cyanohydrins with recombinant nitrile hydratase and amidase from Rhodococcus erythropolis (2004), Biotechnol. Lett., 26, 1675-1680.
Organisms: Rhodococcus erythropolis, Rhodococcus erythropolis NCIMB11540
Protein: amdA (P22984) (sequence identical to the sequenced enzyme fragment from strain NCIMB11540; NCIMB11540) [Rhodococcus erythropolis, Rhodococcus erythropolis NCIMB11540]
Substrates and products: (R)-2-chloromandelamide + H2O -> (R)-2-chloromandelic acid + NH3 [Rhodococcus erythropolis, Rhodococcus erythropolis NCIMB11540]; acetamide + H2O -> ? [Rhodococcus erythropolis, Rhodococcus erythropolis NCIMB11540]; hydroxylamine hydrochloride + H2O -> ? [Rhodococcus erythropolis, Rhodococcus erythropolis NCIMB11540]; mandelamide + H2O -> mandelic acid + NH3 [Rhodococcus erythropolis, Rhodococcus erythropolis NCIMB11540]; the enzyme is absolutely enantioselective, biocatalytic hydrolysis of cyanohydrins of amidase with nitrile hydratase, overview [Rhodococcus erythropolis, Rhodococcus erythropolis NCIMB11540]
pH optimum: 6.5 (assay at) [Rhodococcus erythropolis]
Temperature optimum: 30 °C (assay at) [Rhodococcus erythropolis]
Cloning: expression in Escherichia coli strain BL21 [Rhodococcus erythropolis]
Application: biotechnology (the enzyme is useful in biocatalytic nitrile hydrolysis in a system together with nitrile hydratase, EC 4.2.1.84) [Rhodococcus erythropolis]

Ghafouri, N.; Tiger, G.; Razdan, R.K.; Mahadevan, A.; Pertwee, R.G.; Martin, B.R.; Fowler, C.J. Inhibition of monoacylglycerol lipase and fatty acid amide hydrolase by analogues of 2-arachidonoylglycerol (2004), Br. J. Pharmacol., 143, 774-784.
Organisms: Rattus norvegicus
Protein: adult Sprague-Dawley rats
Substrates and products: anandamide + H2O -> ? (i.e. arachidonoylethanolamide)
Inhibitors (-): (5Z,8Z,11Z,14Z)-eicosantetraenoic acid 3-thienyl methyl ester (i.e. CAY-10402, IC50: 0.010 mM, 37% inhibition at 0.1 mM); 1-arachidonoylglycerol (42% inhibition at 0.1 mM); 1-nor-arachidonoyl-3-(2'3-dihydroxypropyl) urea (i.e. O-1502, complete inhibition at 0.1 mM); 2-arachidonoylglycerol (37% inhibition at 0.1 mM); 3'-carbamoyl-biphenyl-3-yl-cyclohexylcarbamate (i.e. URB597, specific, complete inhibition at 0.001 mM); alpha-methyl-1-arachidonoylglycerol (IC50: 0.033 mM, complete inhibition at 0.1 mM); arachidonic acid (IC50: 0.058 mM, complete inhibition at 0.1 mM); arachidonoyl glycine (IC50: 0.0049 mM, complete inhibition at 0.1 mM); arachidonoyl serinol (IC50: 0.078 mM, complete inhibition at 0.1 mM); noladin ether (IC50: 0.003 mM, complete inhibition at 0.1 mM)
IC50: 0.003 mM for noladin ether (IC50: 0.003 mM, complete inhibition at 0.1 mM); 0.0049 mM for arachidonoyl glycine (IC50: 0.0049 mM, complete inhibition at 0.1 mM); 0.01 mM for (5Z,8Z,11Z,14Z)-eicosantetraenoic acid 3-thienyl methyl ester (i.e. CAY-10402, IC50: 0.010 mM, 37% inhibition at 0.1 mM); 0.033 mM for alpha-methyl-1-arachidonoylglycerol (IC50: 0.033 mM, complete inhibition at 0.1 mM); 0.058 mM for arachidonic acid (IC50: 0.058 mM, complete inhibition at 0.1 mM); 0.078 mM for arachidonoyl serinol (IC50: 0.078 mM, complete inhibition at 0.1 mM)
Specific activity: 0.00074 µmol/min/mg (membrane fraction)
Localisation: membrane
Source tissue: cerebellum
pH optimum: 7.2 (assay at)
Temperature optimum: 37 °C (assay at)
Purification: partially by membrane fraction preparation
Names used: FAAH; fatty acid amide hydrolase

Vandevoorde, S.; Fowler, C.J. Inhibition of fatty acid amide hydrolase and monoacylglycerol lipase by the anandamide uptake inhibitor VDM11: evidence that VDM11 acts as an FAAH substrate (2005), Br. J. Pharmacol., 145, 885-893.
Organisms: Rattus norvegicus, Rattus norvegicus Sprague-Dawley
Protein: Sprague-Dawley rats [Rattus norvegicus]
Natural substrates and products: anandamide + H2O -> ? (i.e. arachidonoylethanolamide) [Rattus norvegicus, Rattus norvegicus Sprague-Dawley]
Substrates and products: anandamide + H2O -> ? (i.e. arachidonoylethanolamide or AEA) [Rattus norvegicus, Rattus norvegicus Sprague-Dawley]; N-(4-hydroxy-2-methylphenyl)arachidonylamide + H2O -> 4-amino-3-cresol + arachidonic acid (i.e. VDM11, 15-20% of the activity with anandamide) [Rattus norvegicus, Rattus norvegicus Sprague-Dawley]; N-(4-hydroxyphenyl)arachidonylamide + H2O -> 4-aminophenol + arachidonic acid (i.e. AM404) [Rattus norvegicus]
Inhibitors (-): (5Z,8Z,11Z,14Z)-eicosantetraenoic acid 3-thienyl methyl ester (i.e. CAY-10402) [Rattus norvegicus]; 3'-carbamoyl-biphenyl-3-yl-cyclohexylcarbamate (i.e. URB597, specific) [Rattus norvegicus]; N-(4-hydroxy-2-methylphenyl)arachidonylamide (i.e. VDM11, an anandamide uptake inhibitor, IC50 is 0.0026 mM, inhibitory potency depends upon the concentration of bovine serum albumin) [Rattus norvegicus]; N-(4-hydroxyphenyl)arachidonylamide (i.e. AM404, an anandamide uptake inhibitor, IC50 is 0.0021 mM) [Rattus norvegicus]
IC50: 0.0021 mM for N-(4-hydroxyphenyl)arachidonylamide (i.e. AM404, an anandamide uptake inhibitor, IC50 is 0.0021 mM) [Rattus norvegicus]; 0.0026 mM for N-(4-hydroxy-2-methylphenyl)arachidonylamide (i.e. VDM11, an anandamide uptake inhibitor, IC50 is 0.0026 mM, inhibitory potency depends upon the concentration of bovine serum albumin) [Rattus norvegicus]
Localisation: membrane [Rattus norvegicus]
Source tissue: brain [Rattus norvegicus]; cerebellum [Rattus norvegicus]
pH optimum: 7.2 (assay at) [Rattus norvegicus]
Temperature optimum: 37 °C (assay at) [Rattus norvegicus]
Names used: FAAH [Rattus norvegicus]; fatty acid amide hydrolase [Rattus norvegicus]

Novo, C.; Tata, R.; Clemente, A.; Brown, P.R. Burkholderia genome analysis reveals new enzymes belonging to the nitrilase superfamily. The amidase of Burkholderia cepacia (hospital isolate) (2003), Int. J. Biol. Macromol., 33, 175-182.
Organisms: Burkholderia cepacia
Protein: C
Organism: hospital isolate

Kashiwagi, M.; Fuhshuku, K.I.; Sugai, T. Control of the nitrile-hydrolyzing enzyme activity in Rhodococcus rhodochrous IFO 15564: preferential action of nitrile hydratase and amidase depending on the reaction condition factors and its application to the one-pot preparation of amides from aldehydes (2004), J. Mol. Catal. B, 29, 249-258.
Organisms: Rhodococcus rhodochrous, Rhodococcus rhodochrous IFO 15564
Inhibitors (-): NH3 (selective product inhibition) [Rhodococcus rhodochrous]
Temperature optimum: 45 °C (assay at) [Rhodococcus rhodochrous]
Temperature range: the enzyme shows higher heat tolerance [Rhodococcus rhodochrous]
Organic solvents: dimethylformamide (the enzyme is still active at 30% v/v) [Rhodococcus rhodochrous]
Application: synthesis (application in an one-pot preparation of amides from aldehydes together with nitrile hydratase, EC 4.2.1.84) [Rhodococcus rhodochrous]

Karmali, A.; Pacheco, R.; Tata, R.; Brown, P. Substitutions of Thr-103-Ile and Trp-138-Gly in amidase from Pseudomonas aeruginosa are responsible for altered kinetic properties and enzyme instability (2001), Mol. Biotechnol., 17, 201-212.
Organisms: Pseudomonas aeruginosa
Protein: mutant strain KLAM59; mutant strain Ph1
Substrates and products: acetamide + H2O -> acetic acid + NH3 (mutant W138G and T103I); acrylamide + H2O -> prop-2-enoic acid + NH3 (mutant W138G); p-nitroacetanilide + H2O -> acetic acid + p-nitroaniline (mutant T103I); p-nitrophenylacetamide + H2O -> p-nitrophenylacetic acid + NH3 (mutant W138G and T103I-W138G); phenylacetamide + H2O -> phenylacetate + NH3 (mutant W138G and T103I-W138G)
Variants: E59V (mutant catalytically inactive); T103I (mutant able to use acetanilide as a carbon source, less thermostable); T103I-W138G (mutant with increased instability and less themrmostable); W138G (mutant able to use acetanilide as a carbon source)
Subunits: dimer (2 * 38000, SDS-PAGE and native PAGE, mutant E59V); hexamer (6 * 35000, gel filtration, wild type)
Molecular weight: 35000 Da (6 * 35000, gel filtration, wild type); 38000 Da (mutant E59V, SDS-PAGE); 78000 Da (mutant E59V, gel filtration); 78000 Da (mutant E59V, native PAGE); 210000 Da (wild type, gel filtration)
Purification: affinity chromatography on epoxy-activated Sepharose 6B-acetamide and gel filtration

Egorova, K.; Trauthwein, H.; Verseck, S.; Antranikian, G. Purification and properties of an enantioselective and thermoactive amidase from the thermophilic actinomycete Pseudonocardia thermophila (2004), Appl. Microbiol. Biotechnol., 65, 38-45.
Organisms: Pseudonocardia thermophila
Protein: thermophilic actinomycete, DSMZ 43832
Substrates and products: (R,S)-2-phenylpropionamide + H2O -> (S)-2-phenylpropionic acid + NH3 (the enzyme is highly S-stereoselective for 2-phenylpropionamide, and the racemic amide is converted to the corresponding S-acid with an enantiomeric excess of over 95% at 50% conversion of the substrate); 2-aminobenzamide + H2O -> 2-aminobenzoic acid + NH3; 2-hydroxybenzamide + H2O -> 2-hydroxybenzoic acid + NH3; 2-tolylamide + H2O -> ? + NH3; 3-indolylacetamide + H2O -> 3-indolylacetic acid + NH3; 3-tolylamide + H2O -> ? + NH3; 4-aminobenzamide + H2O -> 4-aminobenzoic acid + NH3; 4-hydroxybenzamide + H2O -> 4-hydroxybenzoic acid + NH3; 4-tolylamide + H2O -> ? + NH3; acetamide + H2O -> acetic acid + NH3; acrylamide + H2O -> acrylic acid + NH3; adipoamide + H2O -> adipic acid + NH3; benzamide + H2O -> benzoic acid + NH3; cyclohexanoamide + H2O -> cyclohexanoic acid + NH3; DL-lactamide + H2O -> DL-lactate + NH3; DL-methioninamide + H2O -> DL-methionine + NH3; DL-tryptophanamide + H2O -> DL-tryptophan + NH3; formamide + H2O -> formate + NH3; hexanoamide + H2O -> hexanoic acid + NH3; hydroxylamine hydrochloride + H2O -> ?; isobutyramide + H2O -> isobutyric acid + NH3; isonicotinamide + H2O -> isonicotinic acid + NH3; L-alanineamide + H2O -> L-alanine + NH3; L-leucineamide + H2O -> L-leucine + NH3; L-prolinamide + H2O -> L-proline + NH3; L-valineamide + H2O -> L-valine + NH3; malonamide + H2O -> malonic acid + NH3; methacrylamide + H2O -> methacrylic acid + NH3; the enzyme is enantioselective, the enzyme also shows acyl transferase and hydrolase activities, no activity with N-methylurea, fumaramide, 4-aminobenzosulfonamide, N-phenylurea, acetanilide, benzylcarbamate, and o-tolylamide, broad substrate spectrum, including aliphatic, aromatic and amino acid amides, the presence of a double bond or a methyl group near the carboxamide group of aliphatic and amino acid amides enhances the enzymatic activity, among aromatic amides with substitutions at the 2-, 3-, or 4-position, the 4-substituted amides are the preferred substrates, detailed overview; nicotinamide + H2O -> nicotinic acid + NH3; propionamide + H2O -> propionic acid + NH3; pyrazinamide + H2O -> ? + NH3; succinamide + H2O -> succinic acid + NH3; trimethylacetamide + H2O -> trimethylacetic acid + NH3; urea + H2O -> ?
Activators (+): DTT (20% activation at 1 mM)
Inhibitors (-): Ba2+ (13% inhibition at 1 mM); Ca2+ (15% inhibition at 1 mM); Co2+ (complete inhibition at 1 mM); Cu2+ (74% inhibition at 1 mM); Fe2+ (20% inhibition at 1 mM); Hg2+ (complete inhibition at 1 mM); iodoacetamide (10% inhibition at 1 mM); iodoacetate (78% inhibition at 1 mM); Mg2+ (10% inhibition at 1 mM); no inhibition by Triton X-100, SDS, EDTA, Mn2+, and Fe3+ at 1 mM; Ni2+ (56% inhibition at 1 mM); Zn2+ (7% inhibition at 1 mM)
KM: 0.9 mM for 2-phenylpropionamide (pH 7.2, 70°C); 4.9 mM for Benzamide (pH 7.2, 70°C); 7.4 mM for Propionamide (pH 7.2, 70°C); 9.2 mM for methacrylamide (pH 7.2, 70°C)
Specific activity: 19.4 µmol/min/mg (purified enzyme, substrate benzamide); 23.5 µmol/min/mg (purified enzyme, substrate methacrylamide); 25.4 µmol/min/mg (purified enzyme, substrate propionamide); 26.8 µmol/min/mg (purified enzyme, substrate acrylamide)
Subunits: dimer (2 * 52000, SDS-PAGE)
Molecular weight: 52000 Da (2 * 52000, SDS-PAGE); 108000 Da (gel filtration)
pH optimum: 7.2 (amidase activity)
pH range: 5-9 (high activity within this range)
Temperature optimum: 70 °C (assay at, hydrolytic activity)
Temperature range: 30-80 °C (10% of maximal activity at 30°C and 80°C)
pI: 4.2 (isoelectric focusing)
Thermal stability: 60 °C (purified enzyme, pH 7.2, the enzyme is heat stable, no loss of activity within the first 9 h, 20% loss of activity after 25 h); 70 °C (purified enzyme, half-life 1.2 h)
Storage: 4°C, purified enzyme, in 50 mM phosphate buffer, more than 6 months without loss of activity
Purification: native enzyme 48fold to homogeneity by hydrophobic interaction chromatography, ultrafiltration, anion exchange chromatography, and gel filtration

Benedetti, F.; Berti, F.; Brady, K.; Colombatti, A.; Pauletto, A.; Pucillo, C.; Thomas, N.R. An unprecedented catalytic motif revealed in the model structure of amide hydrolyzing antibody 312D6 (2004), Chembiochem, 5, 129-131.
Organisms: Human immunodeficiency virus 1
Protein: i.e. HIV1
Reaction and mechanism: a monocarboxylic acid amide + H2O = a monocarboxylate + NH3 (catalytic role of an arginine dyad, the catalytic motif is revealed in the model structure of amide hydrolyzing antibody 312D6, the antibody induces catalysis by transition-state mimicry and torsional activation, and accelerates the hydrolysis of amides by a factor of 1000, overview)
Substrates and products: the Fv dimer was constructed by using the crystallographic structure of antibody 25.3, PDB 1AFV, as a template, activity of the amide hydrolyzing antibody 312D6 with sulfonamide hapten substrates, complex formation and structure, antibody 312d6 is highly specific for p-tolylsubstituted indole sulfonamides and carboxamides, docking analysis, overview
Activators (+): amide hydrolyzing antibody 312D6 induces catalysis by transition-state mimicry and torsional activation, and accelerates the hydrolysis of amides by a factor of 1000, overview
pH optimum: 7.5-9

Cai, G.; Zhu, S.; Wang, X.; Jiang, W. Cloning, sequence analysis and expression of the gene encoding a novel wide-spectrum amidase belonging to the amidase signature superfamily from Achromobacter xylosoxidans (2005), FEMS Microbiol. Lett., 249, 15-21.
Organisms: Achromobacter xylosoxidans
Protein: ana (Q5YFS2) (gene ana)
Substrates and products: 5-[(4-nitrophenyl)amino]-5-oxopentanoic acid + H2O -> glutarate + 4-nitroaniline; 5-[(5-carboxypentanoyl)amino]-2-nitrobenzoic acid + H2O -> 2-nitrobenzoate + adipate; adipyl-4-nitro-aniline + H2O -> ?; glutaryl-2-naphthylamine + H2O -> ?; glutaryl-aniline + H2O -> ?; glutaryl-nitro-5-amino benzoic acid + H2O -> ?; substrate specificity towards cephalosporin analogues, overview, no activity with cephalosporin C
KM: 0.315 mM for 5-[(5-carboxypentanoyl)amino]-2-nitrobenzoic acid (pH 7.5, 37°C); 0.958 mM for glutaryl-nitro-5-amino benzoic acid (pH 7.5, 37°C)
Specific activity: 3.5 µmol/min/mg (purified recombinant enzyme, substrate glutaryl-nitro-5-amino benzoic acid); 4.67 µmol/min/mg (purified recombinant enzyme, substrate adipoyl-nitro-5-amino benzoic acid)
Source tissue: optimal growth temperature for enzyme production is 26°C
pH optimum: 8
pH range: 6-8 (drastic drop in activity below pH 6.0, maximal activity at pH 8.0)
Temperature optimum: 44 °C
Temperature range: 37-50 °C (drastic drop in activity above 50°C, maximal activity at 44°C, assay at 37°C)
Cloning: gene ana, DNA and amino acid sequence determination and analysis, phylogenetic analysis, the gene might be part of a transposon structure, overexpression of the His-tagged enzyme in Escherichia coli strain BL21(DE3), subcloning in Escherichia coli strains DH5alpha and JM109
Purification: recombinant His-tagged enzyme from Escherichia coli strain BL21(DE3) by nickel affinity chromatography to 99% homogeneity
Names used: acylase; Ana; the enzyme belongs to the amidase signature superfamily

De Sousa, M.O.; Santoro, M.M.; De Souza Figueiredo, A.F. The effect of cations on the amidase activity of human tissue kallikrein: 1-linear competitive inhibition by sodium, potassium, calcium and magnesium. 2-linear mixed inhibition by aluminium (2004), J. Enzyme Inhib. Med. Chem., 19, 317-325.
Organisms: Homo sapiens
Protein: healthy male individuals
Substrates and products: D-Val-L-Leu-L-Arg 4-nitroanilide + H2O -> D-Val-L-Leu-L-Arg + 4-nitroaniline; the human tissue kallikrein shows amidase activity, the enzyme hydrolyzes various synthetic substrates such as Nalpha-substituted arginine and lysine derivatives as esters, amides and fluorogenic peptides, overview; Pro-Phe-Arg benzylamide + H2O -> Pro-Phe-Arg + benzylamine
Inhibitors (-): Al3+ (2-linear mixed-type inhibition of the amidase activity); Ca2+ (1-linear competitive inhibition of the amidase activity); K+ (1-linear competitive inhibition of the amidase activity); Mg2+ (1-linear competitive inhibition of the amidase activity); cations interact with the active site via Asp189 and the S1 pocket via residue 29, no inhibition by soybean trypsin inhibitor; Na+ (1-linear competitive inhibition of the amidase activity)
Ki: inhibition kinetics; 2 mM for Al3+ (pH 9.0, 37°C); 4.9 mM for Mg2+ (pH 9.0, 37°C); 9.8 mM for Ca2+ (pH 9.0, 37°C); 22 mM for Na+ (pH 9.0, 37°C); 67 mM for K+ (pH 9.0, 37°C)
Localisation: extracellular (urine)
Source tissue: urine
pH optimum: 9 (assay at)
Temperature optimum: 37 °C (assay at)
Purification: from male urine to homogeneity
Names used: K1; tissue kallikrein

Suzuki, Y.; Ohta, H. Identification of a thermostable and enantioselective amidase from the thermoacidophilic archaeon Sulfolobus tokodaii strain 7 (2006), Protein Expr. Purif., 45, 368-373.
Organisms: Sulfurisphaera tokodaii, Sulfurisphaera tokodaii 7
Protein: gene ST0478 [Sulfurisphaera tokodaii, Sulfurisphaera tokodaii 7]
Substrates and products: (R,S)-2-phenylpropionamide + H2O -> (S)-2-phenylpropionic acid + (R)-2-phenylpropionamide + NH3 (enantioselective reaction with preference for the S-enantiomer) [Sulfurisphaera tokodaii, Sulfurisphaera tokodaii 7]; benzamide + H2O -> benzoic acid + NH3 [Sulfurisphaera tokodaii, Sulfurisphaera tokodaii 7]
Specific activity: 14.8 µmol/min/mg (purified recombinant His6-tagged enzyme) [Sulfurisphaera tokodaii]
Subunits: x * 47000, recombinant His6-tagged enzyme, SDS-PAGE [Sulfurisphaera tokodaii]
Molecular weight: 47000 Da (x * 47000, recombinant His6-tagged enzyme, SDS-PAGE) [Sulfurisphaera tokodaii]
pH optimum: 7-8 (recombinant enzyme) [Sulfurisphaera tokodaii]
pH range: 3-9 (15% of maximal activity at pH 3.0, 65% at pH 9.0) [Sulfurisphaera tokodaii]
Temperature optimum: 75 °C (about, recombinant enzyme) [Sulfurisphaera tokodaii]
Temperature range: 37-80 °C (25% of maximal activity at 37°C, maximal activity at 75°C, about 90% of maximal activity at 80°C) [Sulfurisphaera tokodaii]
Thermal stability: the purified recombinant enzyme is highly thermostable [Sulfurisphaera tokodaii]
Cloning: gene ST0478, DNA and amino acid sequence determination and analyis, expression in Escherichia coli strain BL21(DE3) as insoluble aggregated His6-tagged protein [Sulfurisphaera tokodaii]
Purification: recombinant insoluble aggregated His6-tagged protein from Escherichia coli by denaturation, refolding during nickel affinity chromatography, gel filtration, and heat treatment, 2.9fold to homogeneity [Sulfurisphaera tokodaii]
Renaturation: denaturation and refolding during nickel affinity chromatography of the recombinant insoluble aggregated His6-tagged protein from Escherichia coli [Sulfurisphaera tokodaii]

Shaw, N.M.; Naughton, A.B. The substrate specificity of the heat-stable stereospecific amidase from Klebsiella oxytoca (2004), Tetrahedron, 60, 747-752.
Organisms: Klebsiella oxytoca
Natural substrates and products: 3,3,3-trifluoro-2-hydroxy-2-methylpropanamide + H2O -> 3,3,3-trifluoro-2-hydroxy-2-methylpropanoic acid + NH3
Substrates and products: (S)-(-)-2-hydroxy-2-(trifluoromethyl)-butanamide + H2O -> (R)-(+)-2-hydroxy-2-(trifluoromethyl)-butanoic acid + NH3 (stereospecific reaction; product: enantiomerically pure product); (S)-(-)-3,3,3-trifluoro-2-amino-2-methylpropanamide + H2O -> (R)-(+)-3,3,3-trifluoro-2-amino-2-methylpropanoic acid + NH3 (stereospecific reaction; product: enantiomerically pure product); (S)-(-)-3,3,3-trifluoro-2-hydroxy-2-methylpropanamide + H2O -> (R)-(+)-3,3,3-trifluoro-2-hydroxy-2-methylpropanoic acid + NH3 (stereospecific reaction; product: enantiomerically pure product); substrate synthesis, overview, substrate specificity of the stereospecific enzyme, no activity with 2-hydroxy-2-(trifluoromethyl)-pentanamide, 3,3,3-trifluoro-2-hydroxy-2-phenyl-propionamide, 3,3,3-trichloro-2-hydroxy-2-methylpropionamide, and 3,3,3-trifluoro-2-methoxy-2-methylpropionamide, overview
Specific activity: initial reaction rates, partially purified recombinant enzyme
pH optimum: 8 (assay at)
Temperature optimum: 40 °C (assay at)
Thermal stability: the enzyme is heat stable
Cloning: expression in Escherichia coli strain XL-1 Blue
Purification: recombinant enzyme partially from Escherichia coli strain XL-1 Blue by heat treatment of the cell-free extract

Kohyama, E.; Dohi, M.; Yoshimura, A.; Yoshida, T.; Nagasawa, T. Remaining acetamide in acetonitrile degradation using nitrile hydratase- and amidase-producing microorganisms (2007), Appl. Microbiol. Biotechnol., 74, 829-835.
Organisms: Rhodococcus sp., Rhodococcus sp. S13-4
Substrates and products: acetamide + H2O <=> acetic acid + NH3 (amidase-catalyzed amide formation may cause the remaining of acetamide in the acetonitrile conversion process) [Rhodococcus sp., Rhodococcus sp. S13-4]; acrylamide + H2O <=> acrylic acid + NH3 (42% of the activity with acetamide. The activity of the reverse reaction is 3% of the activity with acetic acid) [Rhodococcus sp., Rhodococcus sp. S13-4]; crotonic acid + NH3 <=> crotonamide + H2O (5% of the activity with acetic acid. Reaction with crotonamide is 0.3% of the activity with acetamide) [Rhodococcus sp.]; formamide + H2O -> formate + NH3 (99% of the activity with acetamide) [Rhodococcus sp., Rhodococcus sp. S13-4]; methacrylamide + H2O -> methacrylic acid + NH3 (17% of the activity with acetamide. The activity of the reverse reaction is 0.1% of the activity with acetic acid) [Rhodococcus sp.]; no activity with nicotinamide or benzamide [Rhodococcus sp., Rhodococcus sp. S13-4]; n-butyramide + H2O <=> n-butyric acid + NH3 (75% of the activity with acetamide. The activity of the reverse reaction is 2% of the activity with acetic acid) [Rhodococcus sp.]; propionamide + H2O <=> propionic acid + NH3 (79% of the activity with acetamide. The activity of the reverse reaction is 3% of the activity with acetic acid) [Rhodococcus sp., Rhodococcus sp. S13-4]
KM: 31.2 mM for acetamide [Rhodococcus sp.]; 39.2 mM for acetic acid [Rhodococcus sp.]; 1078 mM for NH3 [Rhodococcus sp.]
kcat: 47.4 s-1 for acetate [Rhodococcus sp.]; 305 s-1 for acetamide [Rhodococcus sp.]
Specific activity: 187 µmol/min/mg [Rhodococcus sp.]
pH optimum: 7.5 (acetamide hydrolysis) [Rhodococcus sp.]; 8 (acetamide formation) [Rhodococcus sp.]
Temperature optimum: 30 °C (acetamide hydrolysis) [Rhodococcus sp.]; 45 °C (acetamide formation) [Rhodococcus sp.]

Andrade, J.; Karmali, A.; Carrondo, M.A.; Frazao, C. Crystallization, diffraction data collection and preliminary crystallographic analysis of hexagonal crystals of Pseudomonas aeruginosa amidase (2007), Acta Crystallogr. Sect. F, 63, 214-216.
Organisms: Pseudomonas aeruginosa
Protein: gene amiE, inducible enzyme
Substrates and products: the enzyme catalyses the hydrolysis of small aliphatic amides
Subunits: hexamer (6 * 38000, SDS-PAGE)
Molecular weight: 38000 Da (6 * 38000, SDS-PAGE)
pH optimum: 7.2 (assay at)
Temperature optimum: 25 °C (assay at)
Crystal structure: purified wild-type enzyme, 25 mg/ml protein in 50 mM Tris-HCl, pH 7.2, containing 5 mM DTT and 1 mM EDTA, hexagonal crystals, X-ray diffraction structure determination and analysis at 1.25-1.4 A resolution
Purification: wild-type enzyme by acetamide affinity chromatography and gel filtration

Wu, S.; Fallon, R.D.; Payne, M.S. Cloning and nucleotide sequence of amidase gene from Pseudomonas putida (1998), DNA Cell Biol., 17, 915-920.
Organisms: Pseudomonas putida, Pseudomonas putida 5B
Substrates and products: stereoselective enzyme [Pseudomonas putida, Pseudomonas putida 5B]
Cloning: DNA and amino acid sequence determination and analysis, expression of an inactive enzyme in Escherichia coli [Pseudomonas putida]

Andrade, J.; Karmali, A.; Carrondo, M.A.; Frazao, C. Structure of amidase from Pseudomonas aeruginosa showing a trapped acyl transfer reaction intermediate state (2007), J. Biol. Chem., 282, 19598-19605.
Organisms: Pseudomonas aeruginosa
Protein: gene amiE, inducible enzyme
Reaction and mechanism: a monocarboxylic acid amide + H2O = a monocarboxylate + NH3 (the enzyme contains a nitrilase catalytic triad at the bottom of a 13-A deep, funnel-shaped pocket, accessible from the solvent through a narrow neck with 3-A diameter)
Substrates and products: the enzyme catalyses the hydrolysis of small aliphatic amides
Source tissue: optimal growth at 37°C
Variants: the constitutive mutant strain L10 is isolated by mutagenesis from the wild-type strain 8602
Subunits: hexamer (6 * 38000, SDS-PAGE); each amidase monomer is formed by a globular four-layer alphabetabetaalpha sandwich domain with an additional 81-residue long C-terminal segment, this wraps arm-in-arm with a homologous C-terminal chain of another monomer, producing a strongly packed dimer, the active homo-hexameric amidase is built grouping three such dimers around a crystallographic 3fold axis, structure analysis and comparisons, overview
Molecular weight: 38000 Da (6 * 38000, SDS-PAGE)
pH optimum: 7.2 (assay at)
Temperature optimum: 25 °C (assay at)
Thermal stability: 55 °C (wild-type enzyme, stable)
Crystal structure: high resolution crystallographic structure shows that each amidase monomer is formed by a globular four-layer alphabetbetaalpha sandwich domain with an additional 81-residue long C-terminal segment. This wraps arm-in-arm with a homologous C-terminal chain of another monomer, producing a strongly packed dimer. In the crystal, the biological active homo-hexameric amidase is built grouping three such dimers around a crystallographic 3fold axis; purified wild-type enzyme, 25 mg/ml protein in 50 mM Tris-HCl, pH 7.2, containing 5 mM DTT and 1 mM EDTA, hexagonal crystals, X-ray diffraction structure determination and analysis at 1.25-1.4 A resolution, modeling
Names used: the enzyme belongs to the thiol nitrilases family

Cisneros, J.A.; Vandevoorde, S.; Ortega-Gutierrez, S.; Paris, C.; Fowler, C.J.; Lopez-Rodriguez, M.L. Structure-activity relationship of a series of inhibitors of monoacylglycerol hydrolysis - comparison with effects upon fatty acid amide hydrolase (2007), J. Med. Chem., 50, 5012-5023.
Organisms: Rattus norvegicus
Substrates and products: anandamide + H2O -> ?
Inhibitors (-): (+/-)-(5Z,8Z,11Z,14Z)-N-((2,2-dimethyl-1,3-dioxolan-4-yl)methyl)icosa-5,8,11,14-tetraenamide; (+/-)-2,2-dimethyl-1,3-dioxolan-4-ylmethyl (5Z,8Z,11Z,14Z)-icosa-5,8,11,14-tetraenoate; (+/-)-oxiran-2-ylmethyl (5Z,8Z,11Z,14Z)-icosa-5,8,11,14-tetraenoate; (+/-)-oxiran-2-ylmethyl (9Z)-hexadec-9-enoate; (+/-)-oxiran-2-ylmethyl (9Z)-octadec-9-enoate; (+/-)-oxiran-2-ylmethyl (9Z,12Z)-octadeca-9,12-dienoate; (+/-)-oxiran-2-ylmethyl (9Z,12Z,15Z)-octadeca-9,12,15-trienoate; (+/-)-oxiran-2-ylmethyl 1,1'-biphenyl-2-carboxylate; (+/-)-oxiran-2-ylmethyl 1,1'-biphenyl-3-carboxylate; (+/-)-oxiran-2-ylmethyl 1,1'-biphenyl-4-carboxylate; (+/-)-oxiran-2-ylmethyl benzoate; (+/-)-tetrahydro-2H-pyran-2-ylmethyl (5Z,8Z,11Z,14Z)-icosa-5,8,11,14-tetraenoate; (+/-)-tetrahydro-2H-pyran-2-ylmethyl (9Z)-hexadec-9-enoate; (+/-)-tetrahydro-2H-pyran-2-ylmethyl (9Z)-octadec-9-enoate; (+/-)-tetrahydro-2H-pyran-2-ylmethyl (9Z,12Z)-octadeca-9,12-dienoate; (+/-)-tetrahydro-2H-pyran-2-ylmethyl (9Z,12Z,15Z)-octadeca-9,12,15-trienoate; (+/-)-tetrahydro-2H-pyran-2-ylmethyl 1,1'-biphenyl-2-carboxylate; (+/-)-tetrahydro-2H-pyran-2-ylmethyl 1,1'-biphenyl-3-carboxylate; (+/-)-tetrahydro-2H-pyran-2-ylmethyl 1,1'-biphenyl-4-carboxylate; (+/-)-tetrahydro-2H-pyran-2-ylmethyl benzoate; 1,3-benzodioxol-5-ylmethyl (5Z,8Z,11Z,14Z)-icosa-5,8,11,14-tetraenoate; 2-(5,5-dimethyl-1,3-dioxan-2-yl)ethyl (5Z,8Z,11Z,14Z)-icosa-5,8,11,14-tetraenoate; tetrahydro-2H-pyran-4-yl (5Z,8Z,11Z,14Z)-icosa-5,8,11,14-tetraenoate
IC50: 0.0016 mM for (+/-)-oxiran-2-ylmethyl (9Z,12Z,15Z)-octadeca-9,12,15-trienoate; 0.0053 mM for tetrahydro-2H-pyran-4-yl (5Z,8Z,11Z,14Z)-icosa-5,8,11,14-tetraenoate; 0.0075 mM for (+/-)-tetrahydro-2H-pyran-2-ylmethyl (9Z,12Z)-octadeca-9,12-dienoate; 0.0082 mM for (+/-)-oxiran-2-ylmethyl (9Z)-hexadec-9-enoate; 0.01 mM for (+/-)-oxiran-2-ylmethyl (9Z,12Z)-octadeca-9,12-dienoate; 0.01 mM for (+/-)-tetrahydro-2H-pyran-2-ylmethyl (9Z)-hexadec-9-enoate; 0.011 mM for (+/-)-oxiran-2-ylmethyl (9Z)-octadec-9-enoate; 0.012 mM for (+/-)-oxiran-2-ylmethyl (5Z,8Z,11Z,14Z)-icosa-5,8,11,14-tetraenoate; 0.018 mM for (+/-)-tetrahydro-2H-pyran-2-ylmethyl 1,1'-biphenyl-3-carboxylate; 0.019 mM for (+/-)-tetrahydro-2H-pyran-2-ylmethyl (9Z,12Z,15Z)-octadeca-9,12,15-trienoate; 0.021 mM for 2-(5,5-dimethyl-1,3-dioxan-2-yl)ethyl (5Z,8Z,11Z,14Z)-icosa-5,8,11,14-tetraenoate; 0.029 mM for (+/-)-tetrahydro-2H-pyran-2-ylmethyl (9Z)-octadec-9-enoate; 0.032 mM for (+/-)-tetrahydro-2H-pyran-2-ylmethyl 1,1'-biphenyl-4-carboxylate; 0.035 mM for (+/-)-oxiran-2-ylmethyl 1,1'-biphenyl-4-carboxylate; 0.043 mM for (+/-)-tetrahydro-2H-pyran-2-ylmethyl 1,1'-biphenyl-2-carboxylate; 0.051 mM for (+/-)-tetrahydro-2H-pyran-2-ylmethyl (5Z,8Z,11Z,14Z)-icosa-5,8,11,14-tetraenoate; 0.053 mM for (+/-)-tetrahydro-2H-pyran-2-ylmethyl benzoate; 0.061 mM for (+/-)-oxiran-2-ylmethyl 1,1'-biphenyl-3-carboxylate; 0.09 mM for (+/-)-(5Z,8Z,11Z,14Z)-N-((2,2-dimethyl-1,3-dioxolan-4-yl)methyl)icosa-5,8,11,14-tetraenamide; 0.091 mM for 1,3-benzodioxol-5-ylmethyl (5Z,8Z,11Z,14Z)-icosa-5,8,11,14-tetraenoate; 0.098 mM for (+/-)-2,2-dimethyl-1,3-dioxolan-4-ylmethyl (5Z,8Z,11Z,14Z)-icosa-5,8,11,14-tetraenoate
Localisation: membrane
Source tissue: cerebellum
Names used: fatty acid amide hydrolase